DUSP22: pathway-derived functional interactions
Reactome functional interaction network. Organism: Homo sapiens.

- DUSP22 is acted on by [expression control] BCL11A, EGR1, JUND, MEF2A, MEF2C, NFKB1, PAX5, RXRA, STAT3, WRNIP1.